Triciribine phosphate (USAN)
KEGG drug D06221

## Properties
Formula: C13H17N6O7P
Exact mass: 400.0896
Mol weight: 400.28

## Efficacy
Antineoplastic, Antimetabolite, AKT serine/threonine kinase inhibitor

## Targets
AKT (PKB)

## Pathways of the targets
mTOR signaling pathway (hsa04150)
PI3K-Akt signaling pathway (hsa04151)

## Class
Antineoplastic
DG02018  Antimetabolite
DG01958  Nucleic acid derivative, antineoplastic
DG01439  Arabinofuranosyl type antineoplastic

## Classification
Drug groups > Antineoplastic > DG02018  Antimetabolite > DG01958  Nucleic acid derivative, antineoplastic > DG01439  Arabinofuranosyl type antineoplastic
Target-based classification of drugs > Protein kinases > Serine/threonine kinases > AGC group > AKT (PKB)

## Cross-references
CAS: 61966-08-3
PubChem: 47207879
PDB-CCD: TR5[PDBj]
LigandBox: D06221
J-GLOBAL: J69.483E
